Pathway figure: Pathway of AEP synthesis
Paper: The 2-Aminoethylphosphonate-Specific Transaminase of the 2-Aminoethylphosphonate Degradation Pathway. Alexander D. Kim, et al. J Bacteriol. 2002 Aug;184(15):4134-4140. PMC135204, F1
Possible Homo sapiens genes, matched automatically to the figure's text: PAEP, ABCD1, PALD1

Caption: Pathway of AEP synthesis. PEP, phosphoenolpyruvate.
